Nicotine
Callorhinchus milii, Comparative Toxicogenomics Database, MeSH D009538

Effects on cell and tissue processes:
- calcitonin gene-related peptide (8-37) inhibits the reaction [Nicotine results in increased vasodilation], in Aorta (PMID 17342492)
- Nicotine results in increased vasodilation, in Aorta (PMID 17342492)
- Tetrodotoxin inhibits the reaction [Nicotine results in increased vasodilation], in Aorta (PMID 17342492)
